MNXR177637: RXN0-2582.c

Reaction: AP site on DNA created by glycosylase in repair process (MNXM491527) = AP site removed from DNA (MNXM491528)
Not balanced or not checked.
Compounds:
- AP site on DNA created by glycosylase in repair process (MNXM491527; seedM:cpd25337)
- AP site removed from DNA (MNXM491528; seedM:cpd25336)
EC numbers: 3.1.21.2 (deoxyribonuclease IV)

The same reaction in each source database:
- ModelSEED rxn26014 (RXN0-2582.c): AP site on DNA created by glycosylase in repair process = AP site removed from DNA
